Pathway: L-arabinose degradation via L-arabinitol
Organism: Aspergillus niger

Class: Carbohydrate degradation

Sub-pathway: D-xylulose 5-phosphate from L-arabinose (fungal route)
Step 4 of 5: D-xylulose reductase A, gene xdhA, UniProt Q5GN51, EC 1.1.1.9
  xylitol + NAD(+) = D-xylulose + NADH + H(+) [RHEA:20433]
  Cofactors: Zn(2+)
  Function: Xylitol dehydrogenase which catalyzes the conversion of xylitol to D-xylulose. Xylose is a major component of hemicelluloses such as xylan. Most fungi utilize D-xylose via three enzymatic reactions, xylose reductase (XR), xylitol dehydrogenase (XDH), and xylulokinase, to form xylulose 5-phosphate, which enters pentose phosphate pathway (By similarity).
